A lipid-related gene of Homo sapiens (LIPID MAPS Proteome Database).

Summary: This gene is a member of the PDK/BCKDK protein kinase family and encodes a mitochondrial protein with a histidine kinase domain. This protein is located in the matrix of the mitrochondria and inhibits the pyruvate dehydrogenase complex by phosphorylating one of its subunits, thereby contributing to the regulation of glucose metabolism. Expression of this gene is regulated by glucocorticoids, retinoic acid and insulin. [provided by RefSeq, Jul 2008]
Reactome pathways: Pyruvate metabolism; Pyruvate metabolism and Citric Acid (TCA) cycle; Regulation of pyruvate dehydrogenase (PDH) complex; The citric acid (TCA) cycle and respiratory electron transport
GO function: kinase activity (IEA)
GO process: glucose homeostasis (IEA); insulin receptor signaling pathway (IEA); regulation of acetyl-CoA biosynthetic process from pyruvate (IEA); regulation of bone resorption (IEA); regulation of fatty acid biosynthetic process (IEA); regulation of fatty acid oxidation (IEA); regulation of glucose metabolic process (IEA); regulation of pH (IEA); response to starvation (IEA)
GO component: mitochondrial inner membrane (IEA)
Domains: Branched-chain alpha-ketoacid dehydrogenase kinase/Pyruvate dehydrogenase kinase, N-terminal; Histidine kinase-like ATPase, C-terminal domain; Signal transduction histidine kinase, core

This is PDK4, pyruvate dehydrogenase kinase, isozyme 4 (Homo sapiens).